acetophenone
Bos taurus, Comparative Toxicogenomics Database, MeSH C038699

Interactions in context:
- ALPI protein results in increased chemical synthesis of acetophenone (PMID 1495895)
